Reaction: 1,2-Diacyl-sn-glycerol(14:0/20:5(5Z,8Z,11Z,14Z,17Z)) (MNXM1091508) + Phosphatidylethanolamine(18:1(9Z)/16:0) (MNXM1093876) = Triacylglycerol (14:0/20:5(5Z,8Z,11Z,14Z,17Z)/16:0) (MNXM1094163) + 1-Oleoylglycerophosphoethanolamine (Delta 9) (MNXM9584)
Not balanced or not checked.
Compounds:
- 1,2-Diacyl-sn-glycerol(14:0/20:5(5Z,8Z,11Z,14Z,17Z)) (MNXM1091508; biggM:12dgr140205n3)
- Phosphatidylethanolamine(18:1(9Z)/16:0) (MNXM1093876; biggM:pe1819Z160)
- Triacylglycerol (14:0/20:5(5Z,8Z,11Z,14Z,17Z)/16:0) (MNXM1094163; biggM:tag140205n3160)
- 1-Oleoylglycerophosphoethanolamine (Delta 9) (MNXM9584; biggM:peole_hs), C23H46NO7P, charge 0, SMILES CCCCCCCC/C=C/CCCCCCCC(=O)OCC(O)COP(=O)(O)OCCN

The same reaction in each source database:
- BiGG: 1-Acyl-sn-glycero-3-phosphoethanolamine (n-C18:1) + Triacylglycerol (14:0/20:5(5Z,8Z,11Z,14Z,17Z)/16:0) = 1,2-Diacyl-sn-glycerol(14:0/20:5(5Z,8Z,11Z,14Z,17Z)) + Phosphatidylethanolamine(18:1(9Z)/16:0)

Names: Phospholipid: diacylglycerol acyltransferase (14:0/20:5(5Z,8Z,11Z,14Z,17Z)/16:0)

Source identifiers: BiGG PLDAGAT_MYRS_EPA_PALM_PE_13_c
MetaNetX MNXR161719
